Source: MiMeDB, the Microbial Metabolites Database

## Reactions (main precursor => main product)
CL(10:0/18:1(9Z)/20:1(11Z)/22:0) => 2-MLCL(10:0/0:0/20:1(11Z)/22:0); enzyme: Cardiolipin-specific deacylase 1, mitochondrial; found in 2 microbes, among them Saccharomyces cerevisiae, Schizosaccharomyces pombe; source RHEA
CL(10:0/18:1(9Z)/20:1(11Z)/22:1(11Z)) => 2-MLCL(10:0/0:0/20:1(11Z)/22:1(11Z)); enzyme: Cardiolipin-specific deacylase 1, mitochondrial; found in 2 microbes, among them Saccharomyces cerevisiae, Schizosaccharomyces pombe; source RHEA
CL(10:0/18:1(9Z)/20:1(11Z)/22:1(9Z)) => 2-MLCL(10:0/0:0/20:1(11Z)/22:1(9Z)); enzyme: Cardiolipin-specific deacylase 1, mitochondrial; found in 2 microbes, among them Saccharomyces cerevisiae, Schizosaccharomyces pombe; source RHEA
CL(10:0/18:1(9Z)/20:1(11Z)/24:0) => 2-MLCL(10:0/0:0/20:1(11Z)/24:0); enzyme: Cardiolipin-specific deacylase 1, mitochondrial; found in 2 microbes, among them Saccharomyces cerevisiae, Schizosaccharomyces pombe; source RHEA
CL(10:0/18:1(9Z)/20:1(11Z)/24:1(11Z)) => 2-MLCL(10:0/0:0/20:1(11Z)/24:1(11Z)); enzyme: Cardiolipin-specific deacylase 1, mitochondrial; found in 2 microbes, among them Saccharomyces cerevisiae, Schizosaccharomyces pombe; source RHEA
CL(10:0/18:1(9Z)/20:1(11Z)/24:1(9Z)) => 2-MLCL(10:0/0:0/20:1(11Z)/24:1(9Z)); enzyme: Cardiolipin-specific deacylase 1, mitochondrial; found in 2 microbes, among them Saccharomyces cerevisiae, Schizosaccharomyces pombe; source RHEA
CL(10:0/18:1(9Z)/20:1(13Z)/20:1(11Z)) => 2-MLCL(10:0/0:0/20:1(13Z)/20:1(11Z)); enzyme: Cardiolipin-specific deacylase 1, mitochondrial; found in 2 microbes, among them Saccharomyces cerevisiae, Schizosaccharomyces pombe; source RHEA
CL(10:0/18:1(9Z)/20:1(13Z)/20:1(13Z)) => 2-MLCL(10:0/0:0/20:1(13Z)/20:1(13Z)); enzyme: Cardiolipin-specific deacylase 1, mitochondrial; found in 2 microbes, among them Saccharomyces cerevisiae, Schizosaccharomyces pombe; source RHEA
CL(10:0/18:1(9Z)/20:1(13Z)/22:0) => 2-MLCL(10:0/0:0/20:1(13Z)/22:0); enzyme: Cardiolipin-specific deacylase 1, mitochondrial; found in 2 microbes, among them Saccharomyces cerevisiae, Schizosaccharomyces pombe; source RHEA
CL(10:0/18:1(9Z)/20:1(13Z)/22:1(11Z)) => 2-MLCL(10:0/0:0/20:1(13Z)/22:1(11Z)); enzyme: Cardiolipin-specific deacylase 1, mitochondrial; found in 2 microbes, among them Saccharomyces cerevisiae, Schizosaccharomyces pombe; source RHEA
CL(10:0/18:1(9Z)/20:1(13Z)/22:1(9Z)) => 2-MLCL(10:0/0:0/20:1(13Z)/22:1(9Z)); enzyme: Cardiolipin-specific deacylase 1, mitochondrial; found in 2 microbes, among them Saccharomyces cerevisiae, Schizosaccharomyces pombe; source RHEA
CL(10:0/18:1(9Z)/20:1(13Z)/24:0) => 2-MLCL(10:0/0:0/20:1(13Z)/24:0); enzyme: Cardiolipin-specific deacylase 1, mitochondrial; found in 2 microbes, among them Saccharomyces cerevisiae, Schizosaccharomyces pombe; source RHEA
CL(10:0/18:1(9Z)/20:1(13Z)/24:1(11Z)) => 2-MLCL(10:0/0:0/20:1(13Z)/24:1(11Z)); enzyme: Cardiolipin-specific deacylase 1, mitochondrial; found in 2 microbes, among them Saccharomyces cerevisiae, Schizosaccharomyces pombe; source RHEA
CL(10:0/20:0/20:0/20:1(11Z)) => 2-MLCL(10:0/0:0/20:0/20:1(11Z)); enzyme: Cardiolipin-specific deacylase 1, mitochondrial; found in 2 microbes, among them Saccharomyces cerevisiae, Schizosaccharomyces pombe; source RHEA
CL(10:0/20:0/20:0/20:1(13Z)) => 2-MLCL(10:0/0:0/20:0/20:1(13Z)); enzyme: Cardiolipin-specific deacylase 1, mitochondrial; found in 2 microbes, among them Saccharomyces cerevisiae, Schizosaccharomyces pombe; source RHEA
CL(10:0/20:0/20:0/22:1(9Z)) => 2-MLCL(10:0/0:0/20:0/22:1(9Z)); enzyme: Cardiolipin-specific deacylase 1, mitochondrial; found in 2 microbes, among them Saccharomyces cerevisiae, Schizosaccharomyces pombe; source RHEA
CL(10:0/20:0/20:1(11Z)/20:1(11Z)) => 2-MLCL(10:0/0:0/20:1(11Z)/20:1(11Z)); enzyme: Cardiolipin-specific deacylase 1, mitochondrial; found in 2 microbes, among them Saccharomyces cerevisiae, Schizosaccharomyces pombe; source RHEA
CL(10:0/20:0/20:1(11Z)/20:1(13Z)) => 2-MLCL(10:0/0:0/20:1(11Z)/20:1(13Z)); enzyme: Cardiolipin-specific deacylase 1, mitochondrial; found in 2 microbes, among them Saccharomyces cerevisiae, Schizosaccharomyces pombe; source RHEA
CL(10:0/20:0/20:1(11Z)/22:1(11Z)) => 2-MLCL(10:0/0:0/20:1(11Z)/22:1(11Z)); enzyme: Cardiolipin-specific deacylase 1, mitochondrial; found in 2 microbes, among them Saccharomyces cerevisiae, Schizosaccharomyces pombe; source RHEA
CL(10:0/20:0/20:1(11Z)/22:1(9Z)) => 2-MLCL(10:0/0:0/20:1(11Z)/22:1(9Z)); enzyme: Cardiolipin-specific deacylase 1, mitochondrial; found in 2 microbes, among them Saccharomyces cerevisiae, Schizosaccharomyces pombe; source RHEA
CL(10:0/20:0/20:1(13Z)/20:1(11Z)) => 2-MLCL(10:0/0:0/20:1(13Z)/20:1(11Z)); enzyme: Cardiolipin-specific deacylase 1, mitochondrial; found in 2 microbes, among them Saccharomyces cerevisiae, Schizosaccharomyces pombe; source RHEA
CL(10:0/20:0/20:1(13Z)/22:0) => 2-MLCL(10:0/0:0/20:1(13Z)/22:0); enzyme: Cardiolipin-specific deacylase 1, mitochondrial; found in 2 microbes, among them Saccharomyces cerevisiae, Schizosaccharomyces pombe; source RHEA
CL(10:0/20:0/20:1(13Z)/22:1(9Z)) => 2-MLCL(10:0/0:0/20:1(13Z)/22:1(9Z)); enzyme: Cardiolipin-specific deacylase 1, mitochondrial; found in 2 microbes, among them Saccharomyces cerevisiae, Schizosaccharomyces pombe; source RHEA
CL(10:0/20:1(11Z)/10:0/20:1(11Z)) => 2-MLCL(10:0/0:0/10:0/20:1(11Z)); enzyme: Cardiolipin-specific deacylase 1, mitochondrial; found in 2 microbes, among them Saccharomyces cerevisiae, Schizosaccharomyces pombe; source RHEA
CL(10:0/20:1(11Z)/10:0/20:1(13Z)) => 2-MLCL(10:0/20:1(13Z)/10:0/0:0); enzyme: Cardiolipin-specific deacylase 1, mitochondrial; found in 2 microbes, among them Saccharomyces cerevisiae, Schizosaccharomyces pombe; source RHEA
CL(10:0/20:1(11Z)/20:1(11Z)/20:1(11Z)) => 2-MLCL(10:0/0:0/20:1(11Z)/20:1(11Z)); enzyme: Cardiolipin-specific deacylase 1, mitochondrial; found in 2 microbes, among them Saccharomyces cerevisiae, Schizosaccharomyces pombe; source RHEA
CL(10:0/20:1(11Z)/20:1(11Z)/20:1(13Z)) => 2-MLCL(10:0/0:0/20:1(11Z)/20:1(13Z)); enzyme: Cardiolipin-specific deacylase 1, mitochondrial; found in 2 microbes, among them Saccharomyces cerevisiae, Schizosaccharomyces pombe; source RHEA
CL(10:0/20:1(11Z)/20:1(11Z)/22:0) => 2-MLCL(10:0/0:0/20:1(11Z)/22:0); enzyme: Cardiolipin-specific deacylase 1, mitochondrial; found in 2 microbes, among them Saccharomyces cerevisiae, Schizosaccharomyces pombe; source RHEA
CL(10:0/20:1(11Z)/20:1(11Z)/22:1(11Z)) => 2-MLCL(10:0/0:0/20:1(11Z)/22:1(11Z)); enzyme: Cardiolipin-specific deacylase 1, mitochondrial; found in 2 microbes, among them Saccharomyces cerevisiae, Schizosaccharomyces pombe; source RHEA
CL(10:0/20:1(11Z)/20:1(11Z)/22:1(9Z)) => 2-MLCL(10:0/0:0/20:1(11Z)/22:1(9Z)); enzyme: Cardiolipin-specific deacylase 1, mitochondrial; found in 2 microbes; source RHEA
CL(10:0/20:1(11Z)/20:1(13Z)/20:1(11Z)) => 2-MLCL(10:0/0:0/20:1(13Z)/20:1(11Z)); enzyme: Cardiolipin-specific deacylase 1, mitochondrial; found in 2 microbes; source RHEA
CL(10:0/20:1(11Z)/20:1(13Z)/20:1(13Z)) => 2-MLCL(10:0/0:0/20:1(13Z)/20:1(13Z)); enzyme: Cardiolipin-specific deacylase 1, mitochondrial; found in 2 microbes, among them Saccharomyces cerevisiae, Schizosaccharomyces pombe; source RHEA
CL(10:0/20:1(11Z)/20:1(13Z)/22:0) => 2-MLCL(10:0/0:0/20:1(13Z)/22:0); enzyme: Cardiolipin-specific deacylase 1, mitochondrial; found in 2 microbes, among them Saccharomyces cerevisiae, Schizosaccharomyces pombe; source RHEA
CL(10:0/20:1(11Z)/20:1(13Z)/22:1(11Z)) => 2-MLCL(10:0/0:0/20:1(13Z)/22:1(11Z)); enzyme: Cardiolipin-specific deacylase 1, mitochondrial; found in 2 microbes, among them Saccharomyces cerevisiae, Schizosaccharomyces pombe; source RHEA
CL(10:0/20:1(11Z)/20:1(13Z)/22:1(9Z)) => 2-MLCL(10:0/0:0/20:1(13Z)/22:1(9Z)); enzyme: Cardiolipin-specific deacylase 1, mitochondrial; found in 2 microbes, among them Saccharomyces cerevisiae, Schizosaccharomyces pombe; source RHEA
CL(10:0/20:1(13Z)/10:0/20:1(11Z)) => 2-MLCL(10:0/20:1(13Z)/10:0/0:0); enzyme: Cardiolipin-specific deacylase 1, mitochondrial; found in 2 microbes, among them Saccharomyces cerevisiae, Schizosaccharomyces pombe; source RHEA
CL(10:0/20:1(13Z)/10:0/20:1(13Z)) => 2-MLCL(10:0/0:0/10:0/20:1(13Z)); enzyme: Cardiolipin-specific deacylase 1, mitochondrial; found in 2 microbes, among them Saccharomyces cerevisiae, Schizosaccharomyces pombe; source RHEA
CL(10:0/20:1(13Z)/20:1(11Z)/20:1(11Z)) => 2-MLCL(10:0/0:0/20:1(11Z)/20:1(11Z)); enzyme: Cardiolipin-specific deacylase 1, mitochondrial; found in 2 microbes, among them Saccharomyces cerevisiae, Schizosaccharomyces pombe; source RHEA
CL(10:0/20:1(13Z)/20:1(11Z)/20:1(13Z)) => 2-MLCL(10:0/0:0/20:1(11Z)/20:1(13Z)); enzyme: Cardiolipin-specific deacylase 1, mitochondrial; found in 2 microbes; source RHEA
CL(10:0/20:1(13Z)/20:1(11Z)/22:0) => 2-MLCL(10:0/0:0/20:1(11Z)/22:0); enzyme: Cardiolipin-specific deacylase 1, mitochondrial; found in 2 microbes, among them Saccharomyces cerevisiae, Schizosaccharomyces pombe; source RHEA
CL(10:0/20:1(13Z)/20:1(11Z)/22:1(11Z)) => 2-MLCL(10:0/0:0/20:1(11Z)/22:1(11Z)); enzyme: Cardiolipin-specific deacylase 1, mitochondrial; found in 2 microbes, among them Saccharomyces cerevisiae, Schizosaccharomyces pombe; source RHEA
CL(10:0/20:1(13Z)/20:1(11Z)/22:1(9Z)) => 2-MLCL(10:0/0:0/20:1(11Z)/22:1(9Z)); enzyme: Cardiolipin-specific deacylase 1, mitochondrial; found in 2 microbes, among them Saccharomyces cerevisiae, Schizosaccharomyces pombe; source RHEA
CL(10:0/20:1(13Z)/20:1(13Z)/20:1(11Z)) => 2-MLCL(10:0/0:0/20:1(13Z)/20:1(11Z)); enzyme: Cardiolipin-specific deacylase 1, mitochondrial; found in 2 microbes, among them Saccharomyces cerevisiae, Schizosaccharomyces pombe; source RHEA
CL(10:0/20:1(13Z)/20:1(13Z)/20:1(13Z)) => 2-MLCL(10:0/0:0/20:1(13Z)/20:1(13Z)); enzyme: Cardiolipin-specific deacylase 1, mitochondrial; found in 2 microbes, among them Saccharomyces cerevisiae, Schizosaccharomyces pombe; source RHEA
CL(10:0/20:1(13Z)/20:1(13Z)/22:0) => 2-MLCL(10:0/0:0/20:1(13Z)/22:0); enzyme: Cardiolipin-specific deacylase 1, mitochondrial; found in 2 microbes, among them Saccharomyces cerevisiae, Schizosaccharomyces pombe; source RHEA
CL(10:0/20:1(13Z)/20:1(13Z)/22:1(11Z)) => 2-MLCL(10:0/0:0/20:1(13Z)/22:1(11Z)); enzyme: Cardiolipin-specific deacylase 1, mitochondrial; found in 2 microbes, among them Saccharomyces cerevisiae, Schizosaccharomyces pombe; source RHEA
CL(10:0/20:1(13Z)/20:1(13Z)/22:1(9Z)) => 2-MLCL(10:0/0:0/20:1(13Z)/22:1(9Z)); enzyme: Cardiolipin-specific deacylase 1, mitochondrial; found in 2 microbes, among them Saccharomyces cerevisiae, Schizosaccharomyces pombe; source RHEA
CL(10:0/22:0/10:0/22:0) => 2-MLCL(10:0/0:0/10:0/22:0); enzyme: Cardiolipin-specific deacylase 1, mitochondrial; found in 2 microbes, among them Saccharomyces cerevisiae, Schizosaccharomyces pombe; source RHEA
CL(10:0/22:1(11Z)/10:0/22:1(11Z)) => 2-MLCL(10:0/0:0/10:0/22:1(11Z)); enzyme: Cardiolipin-specific deacylase 1, mitochondrial; found in 2 microbes, among them Saccharomyces cerevisiae, Schizosaccharomyces pombe; source RHEA
CL(10:0/22:1(9Z)/10:0/22:1(9Z)) => 2-MLCL(10:0/0:0/10:0/22:1(9Z)); enzyme: Cardiolipin-specific deacylase 1, mitochondrial; found in 2 microbes, among them Saccharomyces cerevisiae, Schizosaccharomyces pombe; source RHEA
CL(10:0/23:1(11Z)/10:0/23:1(11Z)) => 2-MLCL(10:0/0:0/10:0/23:1(11Z)); enzyme: Cardiolipin-specific deacylase 1, mitochondrial; found in 2 microbes, among them Saccharomyces cerevisiae, Schizosaccharomyces pombe; source RHEA
CL(10:0/23:1(11Z)/10:0/23:1(9Z)) => 2-MLCL(10:0/23:1(11Z)/10:0/0:0); enzyme: Cardiolipin-specific deacylase 1, mitochondrial; found in 2 microbes, among them Saccharomyces cerevisiae, Schizosaccharomyces pombe; source RHEA
CL(10:0/23:1(9Z)/10:0/23:1(11Z)) => 2-MLCL(10:0/23:1(11Z)/10:0/0:0); enzyme: Cardiolipin-specific deacylase 1, mitochondrial; found in 2 microbes, among them Saccharomyces cerevisiae, Schizosaccharomyces pombe; source RHEA
CL(10:0/23:1(9Z)/10:0/23:1(9Z)) => 2-MLCL(10:0/0:0/10:0/23:1(9Z)); enzyme: Cardiolipin-specific deacylase 1, mitochondrial; found in 2 microbes, among them Saccharomyces cerevisiae, Schizosaccharomyces pombe; source RHEA
CL(10:0/24:0/10:0/24:0) => 2-MLCL(10:0/0:0/10:0/24:0); enzyme: Cardiolipin-specific deacylase 1, mitochondrial; found in 2 microbes, among them Saccharomyces cerevisiae, Schizosaccharomyces pombe; source RHEA
CL(10:0/24:1(11Z)/10:0/24:1(11Z)) => 2-MLCL(10:0/0:0/10:0/24:1(11Z)); enzyme: Cardiolipin-specific deacylase 1, mitochondrial; found in 2 microbes, among them Saccharomyces cerevisiae, Schizosaccharomyces pombe; source RHEA
CL(10:0/24:1(11Z)/10:0/24:1(9Z)) => 2-MLCL(10:0/24:1(11Z)/10:0/0:0); enzyme: Cardiolipin-specific deacylase 1, mitochondrial; found in 2 microbes, among them Saccharomyces cerevisiae, Schizosaccharomyces pombe; source RHEA
CL(10:0/24:1(9Z)/10:0/24:1(11Z)) => 2-MLCL(10:0/24:1(11Z)/10:0/0:0); enzyme: Cardiolipin-specific deacylase 1, mitochondrial; found in 2 microbes, among them Saccharomyces cerevisiae, Schizosaccharomyces pombe; source RHEA
CL(10:0/24:1(9Z)/10:0/24:1(9Z)) => 2-MLCL(10:0/0:0/10:0/24:1(9Z)); enzyme: Cardiolipin-specific deacylase 1, mitochondrial; found in 2 microbes, among them Saccharomyces cerevisiae, Schizosaccharomyces pombe; source RHEA
CL(10:0/25:0/10:0/25:0) => 2-MLCL(10:0/0:0/10:0/25:0); enzyme: Cardiolipin-specific deacylase 1, mitochondrial; found in 2 microbes, among them Saccharomyces cerevisiae, Schizosaccharomyces pombe; source RHEA
CL(10:0/25:1(11Z)/10:0/25:1(11Z)) => 2-MLCL(10:0/0:0/10:0/25:1(11Z)); enzyme: Cardiolipin-specific deacylase 1, mitochondrial; found in 2 microbes, among them Saccharomyces cerevisiae, Schizosaccharomyces pombe; source RHEA
CL(10:0/25:1(11Z)/10:0/25:1(9Z)) => 2-MLCL(10:0/25:1(11Z)/10:0/0:0); enzyme: Cardiolipin-specific deacylase 1, mitochondrial; found in 2 microbes, among them Saccharomyces cerevisiae, Schizosaccharomyces pombe; source RHEA
CL(10:0/25:1(9Z)/10:0/25:1(11Z)) => 2-MLCL(10:0/25:1(11Z)/10:0/0:0); enzyme: Cardiolipin-specific deacylase 1, mitochondrial; found in 2 microbes, among them Saccharomyces cerevisiae, Schizosaccharomyces pombe; source RHEA
CL(10:0/25:1(9Z)/10:0/25:1(9Z)) => 2-MLCL(10:0/0:0/10:0/25:1(9Z)); enzyme: Cardiolipin-specific deacylase 1, mitochondrial; found in 2 microbes, among them Saccharomyces cerevisiae, Schizosaccharomyces pombe; source RHEA
CL(10:0/26:0/10:0/26:0) => 2-MLCL(10:0/0:0/10:0/26:0); enzyme: Cardiolipin-specific deacylase 1, mitochondrial; found in 2 microbes, among them Saccharomyces cerevisiae, Schizosaccharomyces pombe; source RHEA
CL(10:0/26:1(11Z)/10:0/26:1(11Z)) => 2-MLCL(10:0/0:0/10:0/26:1(11Z)); enzyme: Cardiolipin-specific deacylase 1, mitochondrial; found in 2 microbes, among them Saccharomyces cerevisiae, Schizosaccharomyces pombe; source RHEA
CL(12:0(3-OH)/10:0(3-OH)/12:0(3-OH)/10:0(3-OH)) => 2-MLCL(12:0(3-OH)/10:0(3-OH)/12:0(3-OH)/0:0); enzyme: Cardiolipin-specific deacylase 1, mitochondrial; found in 2 microbes, among them Saccharomyces cerevisiae, Schizosaccharomyces pombe; source RHEA
CL(12:0(3-OH)/10:0/12:0(3-OH)/10:0) => 2-MLCL(12:0(3-OH)/10:0/12:0(3-OH)/0:0); enzyme: Cardiolipin-specific deacylase 1, mitochondrial; found in 2 microbes, among them Saccharomyces cerevisiae, Schizosaccharomyces pombe; source RHEA
CL(12:0(3-OH)/12:0(3-OH)/12:0/12:0) => 2-MLCL(12:0(3-OH)/0:0/12:0/12:0); enzyme: Cardiolipin-specific deacylase 1, mitochondrial; found in 2 microbes, among them Saccharomyces cerevisiae, Schizosaccharomyces pombe; source RHEA
CL(12:0(3-OH)/12:0/12:0/12:0) => 2-MLCL(12:0(3-OH)/0:0/12:0/12:0); enzyme: Cardiolipin-specific deacylase 1, mitochondrial; found in 2 microbes, among them Saccharomyces cerevisiae, Schizosaccharomyces pombe; source RHEA
CL(12:0(3-OH)/14:0(3-OH)/12:0(3-OH)/14:0(3-OH)) => 2-MLCL(12:0(3-OH)/14:0(3-OH)/12:0(3-OH)/0:0); enzyme: Cardiolipin-specific deacylase 1, mitochondrial; found in 2 microbes, among them Saccharomyces cerevisiae, Schizosaccharomyces pombe; source RHEA
CL(12:0(3-OH)/14:0/12:0(3-OH)/14:0) => 2-MLCL(12:0(3-OH)/14:0/12:0(3-OH)/0:0); enzyme: Cardiolipin-specific deacylase 1, mitochondrial; found in 2 microbes, among them Saccharomyces cerevisiae, Schizosaccharomyces pombe; source RHEA
CL(12:0(3-OH)/15:0/12:0(3-OH)/15:0) => 2-MLCL(12:0(3-OH)/15:0/12:0(3-OH)/0:0); enzyme: Cardiolipin-specific deacylase 1, mitochondrial; found in 2 microbes, among them Saccharomyces cerevisiae, Schizosaccharomyces pombe; source RHEA
CL(12:0(3-OH)/15:0cyclo/12:0(3-OH)/15:0cyclo) => 2-MLCL(12:0(3-OH)/15:0cyclo/12:0(3-OH)/0:0); enzyme: Cardiolipin-specific deacylase 1, mitochondrial; found in 2 microbes, among them Saccharomyces cerevisiae, Schizosaccharomyces pombe; source RHEA
CL(12:0(3-OH)/17:0cycw7c/12:0(3-OH)/17:0cycw7c) => 2-MLCL(12:0(3-OH)/17:0cycw7c/12:0(3-OH)/0:0); enzyme: Cardiolipin-specific deacylase 1, mitochondrial; found in 2 microbes, among them Saccharomyces cerevisiae, Schizosaccharomyces pombe; source RHEA
CL(12:0(3-OH)/17:0cycw7c/12:0/12:0) => 2-MLCL(12:0(3-OH)/0:0/12:0/12:0); enzyme: Cardiolipin-specific deacylase 1, mitochondrial; found in 2 microbes, among them Saccharomyces cerevisiae, Schizosaccharomyces pombe; source RHEA
CL(12:0(3-OH)/18:1(9Z)/12:0(3-OH)/18:1(9Z)) => 2-MLCL(12:0(3-OH)/18:1(9Z)/12:0(3-OH)/0:0); enzyme: Cardiolipin-specific deacylase 1, mitochondrial; found in 2 microbes, among them Saccharomyces cerevisiae, Schizosaccharomyces pombe; source RHEA
CL(12:0(3-OH)/19:0cycv8c/12:0(3-OH)/19:0cycv8c) => 2-MLCL(12:0(3-OH)/19:0cycv8c/12:0(3-OH)/0:0); enzyme: Cardiolipin-specific deacylase 1, mitochondrial; found in 2 microbes, among them Saccharomyces cerevisiae, Schizosaccharomyces pombe; source RHEA
CL(12:0(3-OH)/19:iso/12:0(3-OH)/19:iso) => 2-MLCL(12:0(3-OH)/19:iso/12:0(3-OH)/0:0); enzyme: Cardiolipin-specific deacylase 1, mitochondrial; found in 2 microbes, among them Saccharomyces cerevisiae, Schizosaccharomyces pombe; source RHEA
CL(12:0/10:0/12:0/10:0) => 2-MLCL(12:0/0:0/12:0/10:0); enzyme: Cardiolipin-specific deacylase 1, mitochondrial; found in 2 microbes, among them Saccharomyces cerevisiae, Schizosaccharomyces pombe; source RHEA

Reaction type: Deacylation